fenamiphos
Homo sapiens, Comparative Toxicogenomics Database, MeSH C002698

Fenamiphos results in decreased activity of protein:
- ACHE (PMID 17382909)

Fenamiphos affects the activity of protein:
- NR1I2 (PMID 23611293)

Fenamiphos metabolite affects the activity of protein:
- TP53 (PMID 35435491)

Interactions in context:
- fenamiphos inhibits the reaction [[6-fluorotestosterone co-treated with Norgestrel] binds to and results in increased activity of AR protein] (PMID 33049310)
- fenamiphos binds to and results in increased activity of ESR1 protein (PMID 33049310)
- fenamiphos binds to and results in increased activity of ESR2 protein (PMID 33049310)
- fenamiphos binds to and results in increased activity of NR1I2 protein (PMID 21115097, 33049310)
- fenamiphos binds to and results in increased activity of PPARG protein (PMID 33049310)
